Possible Homo sapiens genes, matched automatically to the figure's text: LBP, TSC2, ULK1, ULK2, PDK1

Caption: Mechanism of autophagy regulation in Lycium barbarum L. LBP mitigates cellular damage induced by excessive autophagy through the activation of the PI3K/Akt/mTOR signaling pathway, modulation of autophagy-related gene expression, and facilitation of autophagosome formation. Lutein exerts its effects by inhibiting autophagosome formation via mTOR activation, thereby reducing cellular apoptosis. Quercetin has been demonstrated to significantly elevate phosphorylated Akt protein levels in the retina. Moreover, Kaempferol has exhibited efficacy in inhibiting the phosphorylation of mTOR and ULK1, thereby facilitating the removal of senescent and damaged cellular components By Figdraw
Paper: Lycium barbarum L.: a potential botanical drug for preventing and treating retinal cell apoptosis. Meng Xiong, et al. Front Pharmacol. 2025;16(NA). PMC11965601, F6
Pathway figure: Autophagy regulation in Lycium barbarum L
